Pathway figure: MiR-15 family and its targets in the INSR signalling pathway
Paper: Glucose tolerance is associated with differential expression of microRNAs in skeletal muscle: results from studies of twins with and without type 2 diabetes. Jette Bork-Jensen, et al. Diabetologia. 2015;58:363-373. PMC4287682, F1
Candidate Homo sapiens genes, from OCR of the figure and alias matching: STX4, INSR, CBL, GAB1, CRK, PTEN, IRS1, RPTOR, BAD, GRB10, EIF4E, ACLY

Caption: The miR-15 family and its targets in the INSR signalling pathway. (a) Alignment of the nucleotide sequences of the human miR-15 family members using CLUSTAL 2.0.12. Asterisks indicate conserved residues. (b) The INSR signalling pathway. Grey nodes indicate predicted targets of the miR-15 family (tuberous sclerosis 1 [TSC1], Raf-1 proto-oncogene, serine/threonine kinase [RAF1], serum/glucocorticoid regulated kinase 1 [SGK1], thyroid hormone receptor interactor 10 [TRIP10], v-crk avian sarcoma virus CT10 oncogene homolog-like [CRKL], PIK3R1, protein kinase, cAMP-dependent, regulatory, type II, α [PRKAR2A], lipase, hormone-sensitive [LIPE], protein phosphatase 1, regulatory [inhibitor] subunit 11 [PPP1R11], eukaryotic translation initiation factor 2B, subunit 2 β, 39 kDa [eIF2B2], eukaryotic translation initiation factor 4E [eIF4E], growth factor receptor-bound protein 10 [GRB10], forkhead box O1 [FOXO1], IRS1, son of sevenless homolog 1 [Drosophila] [SOS1], eukaryotic translation initiation factor 2B, subunit 5 ε, 82 kDa [EIF2B5], Akt3, IRS2, INSR and mitogen-activated protein kinase kinase 1 [MAP2K1]. Additional information on the nodes in the pathway can be found in ESM Table . ER, endoplasmic reticulum
